Energy Metabolism in Thermotoga maritima MSB8
Subsystem of iLJ478, a genome-scale metabolic model of Thermotoga maritima MSB8. It holds 12 reactions and 29 genes.

1. H+-exporting ATPase, EC 3.6.3.6
   ATP [cytosol] + H2O [cytosol] + H+ [cytosol] => ADP [cytosol] + 2 H+ [extracellular space] + Phosphate [cytosol]
   Genes: TM1612 and TM1616 and atpC [TM1609] and TM1610 and TM1615 and TM1614 and TM1611 and TM1613

2. Deoxyribose-phosphate aldolase, EC 4.1.2.4
   2-Deoxy-D-ribose 5-phosphate <=> Acetaldehyde + Glyceraldehyde 3-phosphate  (cytosol)
   Genes: TM1559

3. Quinon:iron(III) oxidoreductase
   2 Iron (Fe3+) [extracellular space] + Ubiquinol [cytosol] => 2 Fe2+ [extracellular space] + 2 H+ [extracellular space] + Ubiquinone [cytosol]

4. Ferredoxin NADH linked hydrogenase
   Ferredoxin (reduced form 4:2) + 3 H+ + NADH => Ferredoxin (oxidized form 4:2) + 2 Hydrogen + NAD+  (cytosol)
   Genes: TM1426 and TM1425 and TM1424

5. NADH dehydrogenase
   3 H+ [cytosol] + NADH [cytosol] + Ubiquinone [cytosol] => 2 H+ [extracellular space] + NAD+ [cytosol] + Ubiquinol [cytosol]
   Genes: TM1216 or TM1215 or TM0201 or TM1213 or (TM1105 or TM1212) or TM1214 or TM1211 or (TM0228 or TM0010) or TM0012

6. 6-phosphogluconate dehydratase, EC 4.2.1.12
   6-Phospho-D-gluconate => 2-Dehydro-3-deoxy-D-gluconate 6-phosphate + H2O  (cytosol)
   Genes: TM0428

7. Sulfide dehydrogenase, EC 1.8.1.18
   H+ + NADPH + Sulfur => Hydrogen sulfide + NADP+  (cytosol)

8. Succinate dehydrogenase cytochrome b
   FADH2 + Ubiquinone <=> FAD + Ubiquinol  (cytosol)
   Genes: TM0427 or TM0428

9. Thioredoxin reductase (NADPH), EC 1.8.1.9, 1.6.4.5
   H+ + NADPH + Oxidized thioredoxin => NADP+ + Reduced thioredoxin  (cytosol)
   Genes: TM0134 or TM0869

10. ATP synthase (10 protons for three ATP)
   3 ADP [cytosol] + 10 H+ [extracellular space] + 3 Phosphate [cytosol] => 3 ATP [cytosol] + 3 H2O [cytosol] + 7 H+ [cytosol]
   Genes: TM1612 and TM1616 and atpC [TM1609] and TM1610 and TM1615 and TM1614 and TM1611 and TM1613

11. ATP synthase (four protons for one ATP), EC 3.6.3.14
   ADP [cytosol] + 4 H+ [extracellular space] + Phosphate [cytosol] => ATP [cytosol] + H2O [cytosol] + 3 H+ [cytosol]
   Genes: TM1612 and TM1616 and atpC [TM1609] and TM1610 and TM1615 and TM1614 and TM1611 and TM1613

12. Inorganic diphosphatase, EC 3.6.1.1
   H2O + Diphosphate => H+ + 2 Phosphate  (cytosol)
   Genes: TM0587 or TM0913